VN1R4 (Homo sapiens): relations recorded in Comparative Toxicogenomics Database
This database curates links between chemicals and genes. Its gene-to-gene pairs are inferred by rule, often only because both genes are linked to the same chemical, so the cited papers may not show a direct effect.

VN1R4 is affected by 1-Hydroxypyrene [PMID 21854004]; CGP 52608 [PMID 28238834]; aflatoxin B1 [PMID 27153756]; arsenite(3-) [PMID 23974009]; benzo[a]pyrene [PMID 22178795].
VN1R4 is in a complex with RORA.